Pathway figure: NOD2 regulates AMP A‐defensins expression and AMPs sorting in PCs
Paper: The roles and functions of Paneth cells in Crohn’s disease: A critical review. Erpeng Yang, et al. Cell Prolif. 2021 Jan;54(1):e12958. PMC7791172, F1
Possible Homo sapiens genes, matched automatically to the figure's text: FGF9, FGFR3, LRRK2, RAB2A, NOD2, RELB, REL

Caption: NOD2 regulates AMP α‐defensins expression and AMPs sorting in PCs. First, NOD2 directly regulates α‐defensin expression through the NF‐κB pathway. Furthermore, FGFR‐3 mediates α‐defensin expression through the MAPK pathway which is inhibited by NOD2. In addition, NOD2‐LRRK2–RIP2‐RAB2a pathway is responsible for AMP sorting. At last, NOD2 recruits ATG16L1 to initiate autophagy
